MNXR201223: tubulin-glutamate ligase

Reaction: L-glutamyl-[tubulin] + ATP + L-glutamate = gamma-L-glutamyl-L-glutamyl-[tubulin] + ADP + phosphate
Not balanced or not checked.
Compounds:
- L-glutamyl-[tubulin] (MNXM1563283; rheaG:17627)
- ATP (MNXM3; chebi:30616), C10H12N5O13P3, charge -4, SMILES NC1=NC=NC2=C1N=CN2[C@@H]1O[C@H](COP(=O)([O-])OP(=O)([O-])OP(=O)([O-])[O-])[C@@H](O)[C@H]1O
- L-glutamate (MNXM741173; chebi:29985), C5H8NO4, charge -1, SMILES [NH3+][C@@H](CCC(=O)[O-])C(=O)[O-]
- gamma-L-glutamyl-L-glutamyl-[tubulin] (MNXM1563285; rheaG:17630)
- ADP (MNXM40333; chebi:456216), C10H12N5O10P2, charge -3, SMILES NC1=NC=NC2=C1N=CN2[C@@H]1O[C@H](COP(=O)([O-])OP(=O)([O-])[O-])[C@@H](O)[C@H]1O
- phosphate (MNXM9; chebi:43474), HO4P, charge -2, SMILES [H]OP(=O)([O-])[O-]
EC numbers: 6.3.2.61 (tubulin-glutamate ligase)

The same reaction in each source database:
- Rhea 69192: L-glutamyl-[tubulin] + L-glutamate + ATP = gamma-L-glutamyl-L-glutamyl-[tubulin] + ADP + phosphate + H(+)
